Cellulose (part 5 of 17)
Mus musculus, Comparative Toxicogenomics Database, MeSH D002482

- [perfluorooctane sulfonic acid co-treated with Cellulose] results in decreased expression of DMTF1 mRNA (PMID 36331819)
- [perfluorooctane sulfonic acid co-treated with Cellulose] results in decreased expression of DNA2 mRNA (PMID 36331819)
- [perfluorooctane sulfonic acid co-treated with Cellulose] results in increased expression of DNAH1 mRNA (PMID 36331819)
- [perfluorooctane sulfonic acid co-treated with Cellulose] results in decreased expression of DNAH3 mRNA (PMID 36331819)
- [perfluorooctane sulfonic acid co-treated with Cellulose] results in decreased expression of DNAJA1 mRNA (PMID 36331819)
- [perfluorooctane sulfonic acid co-treated with Cellulose] results in increased expression of DNAJA3 mRNA (PMID 36331819)
- [perfluorooctane sulfonic acid co-treated with Cellulose] results in decreased expression of DNAJB11 mRNA (PMID 36331819)
- [perfluorooctane sulfonic acid co-treated with Cellulose] results in increased expression of DNAJC15 mRNA (PMID 36331819)
- [perfluorooctane sulfonic acid co-treated with Cellulose] results in increased expression of DNAJC17 mRNA (PMID 36331819)
- [perfluorooctane sulfonic acid co-treated with Cellulose] results in increased expression of DNAJC19 mRNA (PMID 36331819)
- [perfluorooctane sulfonic acid co-treated with Cellulose] results in decreased expression of DNAJC22 mRNA (PMID 36331819)
- [perfluorooctane sulfonic acid co-treated with Cellulose] results in decreased expression of DNAJC3 mRNA (PMID 36331819)
- [perfluorooctane sulfonic acid co-treated with Cellulose] results in increased expression of DNAJC8 mRNA (PMID 36331819)
- [perfluorooctane sulfonic acid co-treated with Cellulose] results in increased expression of DNASE1 mRNA (PMID 36331819)
- [perfluorooctane sulfonic acid co-treated with Cellulose] results in increased expression of DNASE2A mRNA (PMID 36331819)
- [perfluorooctane sulfonic acid co-treated with Cellulose] results in decreased expression of DNASE2B mRNA (PMID 36331819)
- [perfluorooctane sulfonic acid co-treated with Cellulose] results in increased expression of DNLZ mRNA (PMID 36331819)
- [perfluorooctane sulfonic acid co-treated with Cellulose] results in decreased expression of DNMT3A mRNA (PMID 36331819)
- [perfluorooctane sulfonic acid co-treated with Cellulose] results in decreased expression of DNTT mRNA (PMID 36331819)
- [perfluorooctane sulfonic acid co-treated with Cellulose] results in increased expression of DNTTIP2 mRNA (PMID 36331819)
- [perfluorooctane sulfonic acid co-treated with Cellulose] results in decreased expression of DOCK4 mRNA (PMID 36331819)
- [perfluorooctane sulfonic acid co-treated with Cellulose] results in increased expression of DOK1 mRNA (PMID 36331819)
- [perfluorooctane sulfonic acid co-treated with Cellulose] results in decreased expression of DOP1A mRNA (PMID 36331819)
- [perfluorooctane sulfonic acid co-treated with Cellulose] results in increased expression of DOPEY2 mRNA (PMID 36331819)
- [perfluorooctane sulfonic acid co-treated with Cellulose] results in decreased expression of DOT1L mRNA (PMID 36331819)
- [perfluorooctane sulfonic acid co-treated with Cellulose] results in increased expression of DPEP1 mRNA (PMID 36331819)
- [perfluorooctane sulfonic acid co-treated with Cellulose] results in increased expression of DPH2 mRNA (PMID 36331819)
- [perfluorooctane sulfonic acid co-treated with Cellulose] results in increased expression of DPH6 mRNA (PMID 36331819)
- [perfluorooctane sulfonic acid co-treated with Cellulose] results in increased expression of DPH7 mRNA (PMID 36331819)
- [perfluorooctane sulfonic acid co-treated with Cellulose] results in increased expression of DPP7 mRNA (PMID 36331819)
- [perfluorooctane sulfonic acid co-treated with Cellulose] results in decreased expression of DPP9 mRNA (PMID 36331819)
- [perfluorooctane sulfonic acid co-treated with Cellulose] results in increased expression of DPT mRNA (PMID 36331819)
- [perfluorooctane sulfonic acid co-treated with Cellulose] results in decreased expression of DPY19L1 mRNA (PMID 36331819)
- [perfluorooctane sulfonic acid co-treated with Cellulose] results in decreased expression of DPY19L3 mRNA (PMID 36331819)
- [perfluorooctane sulfonic acid co-treated with Cellulose] results in decreased expression of DPYD mRNA (PMID 36331819)
- [perfluorooctane sulfonic acid co-treated with Cellulose] results in increased expression of DQX1 mRNA (PMID 36331819)
- [perfluorooctane sulfonic acid co-treated with Cellulose] results in increased expression of DRAM2 mRNA (PMID 36331819)
- [perfluorooctane sulfonic acid co-treated with Cellulose] results in increased expression of DRAP1 mRNA (PMID 36331819)
- [perfluorooctane sulfonic acid co-treated with Cellulose] results in decreased expression of DSTN mRNA (PMID 36331819)
- [perfluorooctane sulfonic acid co-treated with Cellulose] results in decreased expression of DSTYK mRNA (PMID 36331819)
- [perfluorooctane sulfonic acid co-treated with Cellulose] results in decreased expression of DTX3L mRNA (PMID 36331819)
- [perfluorooctane sulfonic acid co-treated with Cellulose] results in increased expression of DTYMK mRNA (PMID 36331819)
- [perfluorooctane sulfonic acid co-treated with Cellulose] results in increased expression of DUOX1 mRNA (PMID 36331819)
- [perfluorooctane sulfonic acid co-treated with Cellulose] results in increased expression of DUOXA1 mRNA (PMID 36331819)
- [perfluorooctane sulfonic acid co-treated with Cellulose] results in increased expression of DUS1L mRNA (PMID 36331819)
- [perfluorooctane sulfonic acid co-treated with Cellulose] results in increased expression of DUS2 mRNA (PMID 36331819)
- [perfluorooctane sulfonic acid co-treated with Cellulose] results in decreased expression of DUSP1 mRNA (PMID 36331819)
- [perfluorooctane sulfonic acid co-treated with Cellulose] results in increased expression of DUSP11 mRNA (PMID 36331819)
- [perfluorooctane sulfonic acid co-treated with Cellulose] results in increased expression of DUSP13B mRNA (PMID 36331819)
- [perfluorooctane sulfonic acid co-treated with Cellulose] results in increased expression of DUSP4 mRNA (PMID 36331819)
- [perfluorooctane sulfonic acid co-treated with Cellulose] results in increased expression of DUSP9 mRNA (PMID 36331819)
- [perfluorooctane sulfonic acid co-treated with Cellulose] results in increased expression of DUT mRNA (PMID 36331819)
- [perfluorooctane sulfonic acid co-treated with Cellulose] results in decreased expression of DVL3 mRNA (PMID 36331819)
- [perfluorooctane sulfonic acid co-treated with Cellulose] results in increased expression of DXO mRNA (PMID 36331819)
- [perfluorooctane sulfonic acid co-treated with Cellulose] results in increased expression of DYNLL1 mRNA (PMID 36331819)
- [perfluorooctane sulfonic acid co-treated with Cellulose] results in increased expression of DYNLT1A mRNA (PMID 36331819)
- [perfluorooctane sulfonic acid co-treated with Cellulose] results in decreased expression of DYRK2 mRNA (PMID 36331819)
- [perfluorooctane sulfonic acid co-treated with Cellulose] results in decreased expression of DZIP1 mRNA (PMID 36331819)
- [perfluorooctane sulfonic acid co-treated with Cellulose] results in increased expression of E2F1 mRNA (PMID 36331819)
- [perfluorooctane sulfonic acid co-treated with Cellulose] results in increased expression of E2F3 mRNA (PMID 36331819)
- [perfluorooctane sulfonic acid co-treated with Cellulose] results in decreased expression of E2F8 mRNA (PMID 36331819)
- [perfluorooctane sulfonic acid co-treated with Cellulose] results in increased expression of EAF1 mRNA (PMID 36331819)
- [perfluorooctane sulfonic acid co-treated with Cellulose] results in increased expression of EARS2 mRNA (PMID 36331819)
- [perfluorooctane sulfonic acid co-treated with Cellulose] results in increased expression of EBNA1BP2 mRNA (PMID 36331819)
- [perfluorooctane sulfonic acid co-treated with Cellulose] results in decreased expression of EBP mRNA (PMID 36331819)
- [perfluorooctane sulfonic acid co-treated with Cellulose] results in increased expression of EBPL mRNA (PMID 36331819)
- [perfluorooctane sulfonic acid co-treated with Cellulose] results in decreased expression of ECE1 mRNA (PMID 36331819)
- [perfluorooctane sulfonic acid co-treated with Cellulose] results in increased expression of ECH1 mRNA (PMID 36331819)
- [perfluorooctane sulfonic acid co-treated with Cellulose] results in increased expression of ECHDC3 mRNA (PMID 36331819)
- [perfluorooctane sulfonic acid co-treated with Cellulose] results in increased expression of ECI1 mRNA (PMID 36331819)
- [perfluorooctane sulfonic acid co-treated with Cellulose] results in increased expression of ECI2 mRNA (PMID 36331819)
- [perfluorooctane sulfonic acid co-treated with Cellulose] results in increased expression of ECT2 mRNA (PMID 36331819)
- [perfluorooctane sulfonic acid co-treated with Cellulose] results in decreased expression of EDEM3 mRNA (PMID 36331819)
- [perfluorooctane sulfonic acid co-treated with Cellulose] results in decreased expression of EDRF1 mRNA (PMID 36331819)
- [perfluorooctane sulfonic acid co-treated with Cellulose] results in decreased expression of EEA1 mRNA (PMID 36331819)
- [perfluorooctane sulfonic acid co-treated with Cellulose] results in increased expression of EEF1AKMT1 mRNA (PMID 36331819)
- [perfluorooctane sulfonic acid co-treated with Cellulose] results in increased expression of EEF1B2 mRNA (PMID 36331819)
- [perfluorooctane sulfonic acid co-treated with Cellulose] results in increased expression of EEF1D mRNA (PMID 36331819)
- [perfluorooctane sulfonic acid co-treated with Cellulose] results in decreased expression of EEF2 mRNA (PMID 36331819)
- [perfluorooctane sulfonic acid co-treated with Cellulose] results in increased expression of EEF2KMT mRNA (PMID 36331819)
- [perfluorooctane sulfonic acid co-treated with Cellulose] results in increased expression of EEFSEC mRNA (PMID 36331819)
- [perfluorooctane sulfonic acid co-treated with Cellulose] results in increased expression of EEPD1 mRNA (PMID 36331819)
- [perfluorooctane sulfonic acid co-treated with Cellulose] results in decreased expression of EFCAB14 mRNA (PMID 36331819)
- [perfluorooctane sulfonic acid co-treated with Cellulose] results in decreased expression of EFCAB2 mRNA (PMID 36331819)
- [perfluorooctane sulfonic acid co-treated with Cellulose] results in increased expression of EFHD2 mRNA (PMID 36331819)
- [perfluorooctane sulfonic acid co-treated with Cellulose] results in decreased expression of EFNA2 mRNA (PMID 36331819)
- [perfluorooctane sulfonic acid co-treated with Cellulose] results in decreased expression of EFR3A mRNA (PMID 36331819)
- [perfluorooctane sulfonic acid co-treated with Cellulose] results in increased expression of EGFEM1 mRNA (PMID 36331819)
- [perfluorooctane sulfonic acid co-treated with Cellulose] results in decreased expression of EGFR mRNA (PMID 36331819)
- [perfluorooctane sulfonic acid co-treated with Cellulose] results in decreased expression of EGLN1 mRNA (PMID 36331819)
- [perfluorooctane sulfonic acid co-treated with Cellulose] results in increased expression of EGLN3 mRNA (PMID 36331819)
- [perfluorooctane sulfonic acid co-treated with Cellulose] results in decreased expression of EGR1 mRNA (PMID 36331819)
- [perfluorooctane sulfonic acid co-treated with Cellulose] results in increased expression of EHD1 mRNA (PMID 36331819)
- [perfluorooctane sulfonic acid co-treated with Cellulose] results in decreased expression of EHD3 mRNA (PMID 36331819)
- [perfluorooctane sulfonic acid co-treated with Cellulose] results in increased expression of EHD4 mRNA (PMID 36331819)
- [perfluorooctane sulfonic acid co-treated with Cellulose] results in increased expression of EHHADH mRNA (PMID 36331819)
- [perfluorooctane sulfonic acid co-treated with Cellulose] results in decreased expression of EI24 mRNA (PMID 36331819)
- [perfluorooctane sulfonic acid co-treated with Cellulose] results in increased expression of EID2 mRNA (PMID 36331819)
- [perfluorooctane sulfonic acid co-treated with Cellulose] results in decreased expression of EID2B mRNA (PMID 36331819)
- [perfluorooctane sulfonic acid co-treated with Cellulose] results in decreased expression of EIF2AK2 mRNA (PMID 36331819)
- [perfluorooctane sulfonic acid co-treated with Cellulose] results in increased expression of EIF2B3 mRNA (PMID 36331819)
- [perfluorooctane sulfonic acid co-treated with Cellulose] results in increased expression of EIF2D mRNA (PMID 36331819)
- [perfluorooctane sulfonic acid co-treated with Cellulose] results in decreased expression of EIF2S3X mRNA (PMID 36331819)
- [perfluorooctane sulfonic acid co-treated with Cellulose] results in increased expression of EIF3E mRNA (PMID 36331819)
- [perfluorooctane sulfonic acid co-treated with Cellulose] results in increased expression of EIF3F mRNA (PMID 36331819)
- [perfluorooctane sulfonic acid co-treated with Cellulose] results in increased expression of EIF3H mRNA (PMID 36331819)
- [perfluorooctane sulfonic acid co-treated with Cellulose] results in increased expression of EIF3M mRNA (PMID 36331819)
- [perfluorooctane sulfonic acid co-treated with Cellulose] results in increased expression of EIF4A1 mRNA (PMID 36331819)
- [perfluorooctane sulfonic acid co-treated with Cellulose] results in increased expression of EIF4A2 mRNA (PMID 36331819)
- [perfluorooctane sulfonic acid co-treated with Cellulose] results in decreased expression of EIF4B mRNA (PMID 36331819)
- [perfluorooctane sulfonic acid co-treated with Cellulose] results in increased expression of EIF4E3 mRNA (PMID 36331819)
- [perfluorooctane sulfonic acid co-treated with Cellulose] results in increased expression of EIF4EBP1 mRNA (PMID 36331819)
- [perfluorooctane sulfonic acid co-treated with Cellulose] results in decreased expression of EIF4EBP2 mRNA (PMID 36331819)
- [perfluorooctane sulfonic acid co-treated with Cellulose] results in decreased expression of EIF4G1 mRNA (PMID 36331819)
- [perfluorooctane sulfonic acid co-treated with Cellulose] results in decreased expression of EIF4G2 mRNA (PMID 36331819)
- [perfluorooctane sulfonic acid co-treated with Cellulose] results in decreased expression of EIF4H mRNA (PMID 36331819)
- [perfluorooctane sulfonic acid co-treated with Cellulose] results in decreased expression of EIF5 mRNA (PMID 36331819)
- [perfluorooctane sulfonic acid co-treated with Cellulose] results in increased expression of EIF5A mRNA (PMID 36331819)
- [perfluorooctane sulfonic acid co-treated with Cellulose] results in decreased expression of ELF2 mRNA (PMID 36331819)
- [perfluorooctane sulfonic acid co-treated with Cellulose] results in increased expression of ELFN1 mRNA (PMID 36331819)
- [perfluorooctane sulfonic acid co-treated with Cellulose] results in decreased expression of ELL2 mRNA (PMID 36331819)
- [perfluorooctane sulfonic acid co-treated with Cellulose] results in decreased expression of ELMOD2 mRNA (PMID 36331819)
- [perfluorooctane sulfonic acid co-treated with Cellulose] results in increased expression of ELOVL1 mRNA (PMID 36331819)
- [perfluorooctane sulfonic acid co-treated with Cellulose] results in decreased expression of ELOVL2 mRNA (PMID 36331819)
- [perfluorooctane sulfonic acid co-treated with Cellulose] results in decreased expression of ELOVL3 mRNA (PMID 36331819)
- [perfluorooctane sulfonic acid co-treated with Cellulose] results in decreased expression of ELOVL5 mRNA (PMID 36331819)
- [perfluorooctane sulfonic acid co-treated with Cellulose] results in increased expression of ELOVL7 mRNA (PMID 36331819)
- [perfluorooctane sulfonic acid co-treated with Cellulose] results in increased expression of ELP2 mRNA (PMID 36331819)
- [perfluorooctane sulfonic acid co-treated with Cellulose] results in increased expression of EMC1 mRNA (PMID 36331819)
- [perfluorooctane sulfonic acid co-treated with Cellulose] results in decreased expression of EMC10 mRNA (PMID 36331819)
- [perfluorooctane sulfonic acid co-treated with Cellulose] results in increased expression of EMC8 mRNA (PMID 36331819)
- [perfluorooctane sulfonic acid co-treated with Cellulose] results in increased expression of EMC9 mRNA (PMID 36331819)
- [perfluorooctane sulfonic acid co-treated with Cellulose] results in decreased expression of EMD mRNA (PMID 36331819)
- [perfluorooctane sulfonic acid co-treated with Cellulose] results in decreased expression of EMILIN2 mRNA (PMID 36331819)
- [perfluorooctane sulfonic acid co-treated with Cellulose] results in decreased expression of EML3 mRNA (PMID 36331819)
- [perfluorooctane sulfonic acid co-treated with Cellulose] results in increased expression of EMP1 mRNA (PMID 36331819)
- [perfluorooctane sulfonic acid co-treated with Cellulose] results in increased expression of ENDOG mRNA (PMID 36331819)
- [perfluorooctane sulfonic acid co-treated with Cellulose] results in increased expression of ENG mRNA (PMID 36331819)
- [perfluorooctane sulfonic acid co-treated with Cellulose] results in increased expression of ENGASE mRNA (PMID 36331819)
- [perfluorooctane sulfonic acid co-treated with Cellulose] results in decreased expression of ENHO mRNA (PMID 36331819)
- [perfluorooctane sulfonic acid co-treated with Cellulose] results in increased expression of ENOPH1 mRNA (PMID 36331819)
- [perfluorooctane sulfonic acid co-treated with Cellulose] results in decreased expression of ENPEP mRNA (PMID 36331819)
- [perfluorooctane sulfonic acid co-treated with Cellulose] results in decreased expression of ENPP1 mRNA (PMID 36331819)
- [perfluorooctane sulfonic acid co-treated with Cellulose] results in decreased expression of ENPP2 mRNA (PMID 36331819)
- [perfluorooctane sulfonic acid co-treated with Cellulose] results in decreased expression of ENPP4 mRNA (PMID 36331819)
- [perfluorooctane sulfonic acid co-treated with Cellulose] results in decreased expression of ENPP6 mRNA (PMID 36331819)
- [perfluorooctane sulfonic acid co-treated with Cellulose] results in increased expression of ENTPD2 mRNA (PMID 36331819)
- [perfluorooctane sulfonic acid co-treated with Cellulose] results in increased expression of ENTPD5 mRNA (PMID 36331819)
- [perfluorooctane sulfonic acid co-treated with Cellulose] results in decreased expression of ENTPD8 mRNA (PMID 36331819)
- [perfluorooctane sulfonic acid co-treated with Cellulose] results in decreased expression of EP400 mRNA (PMID 36331819)
- [perfluorooctane sulfonic acid co-treated with Cellulose] results in decreased expression of EPAS1 mRNA (PMID 36331819)
- [perfluorooctane sulfonic acid co-treated with Cellulose] results in decreased expression of EPB41 mRNA (PMID 36331819)
- [perfluorooctane sulfonic acid co-treated with Cellulose] results in increased expression of EPB41L4AOS mRNA (PMID 36331819)
- [perfluorooctane sulfonic acid co-treated with Cellulose] results in decreased expression of EPB41L4B mRNA (PMID 36331819)
- [perfluorooctane sulfonic acid co-treated with Cellulose] results in decreased expression of EPHA2 mRNA (PMID 36331819)
- [perfluorooctane sulfonic acid co-treated with Cellulose] results in decreased expression of EPHA7 mRNA (PMID 36331819)
- [perfluorooctane sulfonic acid co-treated with Cellulose] results in increased expression of EPHX1 mRNA (PMID 36331819)
- [perfluorooctane sulfonic acid co-treated with Cellulose] results in decreased expression of EPM2A mRNA (PMID 36331819)
- [perfluorooctane sulfonic acid co-treated with Cellulose] results in decreased expression of EPOP mRNA (PMID 36331819)
- [perfluorooctane sulfonic acid co-treated with Cellulose] results in increased expression of EPPK1 mRNA (PMID 36331819)
- [perfluorooctane sulfonic acid co-treated with Cellulose] results in increased expression of ERBIN mRNA (PMID 36331819)
- [perfluorooctane sulfonic acid co-treated with Cellulose] results in decreased expression of ERC1 mRNA (PMID 36331819)
- [perfluorooctane sulfonic acid co-treated with Cellulose] results in increased expression of ERC2 mRNA (PMID 36331819)
- [perfluorooctane sulfonic acid co-treated with Cellulose] results in increased expression of ERCC3 mRNA (PMID 36331819)
- [perfluorooctane sulfonic acid co-treated with Cellulose] results in decreased expression of ERCC6 mRNA (PMID 36331819)
- [perfluorooctane sulfonic acid co-treated with Cellulose] results in decreased expression of ERGIC1 mRNA (PMID 36331819)
- [perfluorooctane sulfonic acid co-treated with Cellulose] results in increased expression of ERH mRNA (PMID 36331819)
- [perfluorooctane sulfonic acid co-treated with Cellulose] results in increased expression of ERLIN1 mRNA (PMID 36331819)
- [perfluorooctane sulfonic acid co-treated with Cellulose] results in decreased expression of ERO1L mRNA (PMID 36331819)
- [perfluorooctane sulfonic acid co-treated with Cellulose] results in decreased expression of ERRFI1 mRNA (PMID 36331819)
- [perfluorooctane sulfonic acid co-treated with Cellulose] results in increased expression of ESD mRNA (PMID 36331819)
- [perfluorooctane sulfonic acid co-treated with Cellulose] results in increased expression of ESM1 mRNA (PMID 36331819)
- [perfluorooctane sulfonic acid co-treated with Cellulose] results in decreased expression of ESR1 mRNA (PMID 36331819)
- [perfluorooctane sulfonic acid co-treated with Cellulose] results in decreased expression of ESRRG mRNA (PMID 36331819)
- [perfluorooctane sulfonic acid co-treated with Cellulose] results in decreased expression of ETAA1OS mRNA (PMID 36331819)
- [perfluorooctane sulfonic acid co-treated with Cellulose] results in decreased expression of ETFDH mRNA (PMID 36331819)
- [perfluorooctane sulfonic acid co-treated with Cellulose] results in increased expression of ETHE1 mRNA (PMID 36331819)
- [perfluorooctane sulfonic acid co-treated with Cellulose] results in decreased expression of ETNK1 mRNA (PMID 36331819)
- [perfluorooctane sulfonic acid co-treated with Cellulose] results in decreased expression of ETNK2 mRNA (PMID 36331819)
- [perfluorooctane sulfonic acid co-treated with Cellulose] results in decreased expression of ETOHD2 mRNA (PMID 36331819)
- [perfluorooctane sulfonic acid co-treated with Cellulose] results in increased expression of ETS2 mRNA (PMID 36331819)
- [perfluorooctane sulfonic acid co-treated with Cellulose] results in decreased expression of ETV6 mRNA (PMID 36331819)
- [perfluorooctane sulfonic acid co-treated with Cellulose] results in decreased expression of EVA1A mRNA (PMID 36331819)
- [perfluorooctane sulfonic acid co-treated with Cellulose] results in increased expression of EVA1C mRNA (PMID 36331819)
- [perfluorooctane sulfonic acid co-treated with Cellulose] results in decreased expression of EVI5 mRNA (PMID 36331819)
- [perfluorooctane sulfonic acid co-treated with Cellulose] results in decreased expression of EXD2 mRNA (PMID 36331819)
- [perfluorooctane sulfonic acid co-treated with Cellulose] results in increased expression of EXOC3L4 mRNA (PMID 36331819)
- [perfluorooctane sulfonic acid co-treated with Cellulose] results in increased expression of EXOSC4 mRNA (PMID 36331819)
- [perfluorooctane sulfonic acid co-treated with Cellulose] results in increased expression of EXOSC5 mRNA (PMID 36331819)
- [perfluorooctane sulfonic acid co-treated with Cellulose] results in increased expression of EXOSC7 mRNA (PMID 36331819)
- [perfluorooctane sulfonic acid co-treated with Cellulose] results in increased expression of EXOSC8 mRNA (PMID 36331819)
- [perfluorooctane sulfonic acid co-treated with Cellulose] results in increased expression of EXOSC9 mRNA (PMID 36331819)
- [perfluorooctane sulfonic acid co-treated with Cellulose] results in decreased expression of EXPH5 mRNA (PMID 36331819)
- [perfluorooctane sulfonic acid co-treated with Cellulose] results in decreased expression of EXTL3 mRNA (PMID 36331819)
- [perfluorooctane sulfonic acid co-treated with Cellulose] results in decreased expression of F10 mRNA (PMID 36331819)
- [perfluorooctane sulfonic acid co-treated with Cellulose] results in decreased expression of F11 mRNA (PMID 36331819)
- [perfluorooctane sulfonic acid co-treated with Cellulose] results in decreased expression of F12 mRNA (PMID 36331819)
- [perfluorooctane sulfonic acid co-treated with Cellulose] results in increased expression of F13A1 mRNA (PMID 36331819)
- [perfluorooctane sulfonic acid co-treated with Cellulose] results in decreased expression of F13B mRNA (PMID 36331819)
- [perfluorooctane sulfonic acid co-treated with Cellulose] results in decreased expression of F2 mRNA (PMID 36331819)
- [perfluorooctane sulfonic acid co-treated with Cellulose] results in increased expression of F2R mRNA (PMID 36331819)
- [perfluorooctane sulfonic acid co-treated with Cellulose] results in decreased expression of F5 mRNA (PMID 36331819)
- [perfluorooctane sulfonic acid co-treated with Cellulose] results in decreased expression of F7 mRNA (PMID 36331819)
- [perfluorooctane sulfonic acid co-treated with Cellulose] results in decreased expression of F9 mRNA (PMID 36331819)
- [perfluorooctane sulfonic acid co-treated with Cellulose] results in decreased expression of FAAH mRNA (PMID 36331819)
- [perfluorooctane sulfonic acid co-treated with Cellulose] results in increased expression of FAAP100 mRNA (PMID 36331819)
- [perfluorooctane sulfonic acid co-treated with Cellulose] results in decreased expression of FABP2 mRNA (PMID 36331819)
- [perfluorooctane sulfonic acid co-treated with Cellulose] results in increased expression of FABP4 mRNA (PMID 36331819)
- [perfluorooctane sulfonic acid co-treated with Cellulose] results in decreased expression of FABP5 mRNA (PMID 36331819)
- [perfluorooctane sulfonic acid co-treated with Cellulose] results in decreased expression of FADS1 mRNA (PMID 36331819)
- [perfluorooctane sulfonic acid co-treated with Cellulose] results in decreased expression of FADS2 mRNA (PMID 36331819)
- [perfluorooctane sulfonic acid co-treated with Cellulose] results in increased expression of FADS3 mRNA (PMID 36331819)
- [perfluorooctane sulfonic acid co-treated with Cellulose] results in decreased expression of FAHD1 mRNA (PMID 36331819)
- [perfluorooctane sulfonic acid co-treated with Cellulose] results in increased expression of FAHD2A mRNA (PMID 36331819)
- [perfluorooctane sulfonic acid co-treated with Cellulose] results in decreased expression of FAM107B mRNA (PMID 36331819)
- [perfluorooctane sulfonic acid co-treated with Cellulose] results in increased expression of FAM118A mRNA (PMID 36331819)
- [perfluorooctane sulfonic acid co-treated with Cellulose] results in decreased expression of FAM120AOS mRNA (PMID 36331819)
- [perfluorooctane sulfonic acid co-treated with Cellulose] results in decreased expression of FAM122B mRNA (PMID 36331819)
- [perfluorooctane sulfonic acid co-treated with Cellulose] results in increased expression of FAM129A mRNA (PMID 36331819)
- [perfluorooctane sulfonic acid co-treated with Cellulose] results in increased expression of FAM129B mRNA (PMID 36331819)
- [perfluorooctane sulfonic acid co-treated with Cellulose] results in decreased expression of FAM13A mRNA (PMID 36331819)
- [perfluorooctane sulfonic acid co-treated with Cellulose] results in decreased expression of FAM13B mRNA (PMID 36331819)
- [perfluorooctane sulfonic acid co-treated with Cellulose] results in increased expression of FAM149A mRNA (PMID 36331819)
- [perfluorooctane sulfonic acid co-treated with Cellulose] results in decreased expression of FAM160A1 mRNA (PMID 36331819)
- [perfluorooctane sulfonic acid co-treated with Cellulose] results in increased expression of FAM162A mRNA (PMID 36331819)
- [perfluorooctane sulfonic acid co-treated with Cellulose] results in decreased expression of FAM168A mRNA (PMID 36331819)
- [perfluorooctane sulfonic acid co-treated with Cellulose] results in decreased expression of FAM168B mRNA (PMID 36331819)
- [perfluorooctane sulfonic acid co-treated with Cellulose] results in increased expression of FAM185A mRNA (PMID 36331819)
- [perfluorooctane sulfonic acid co-treated with Cellulose] results in decreased expression of FAM187B mRNA (PMID 36331819)
- [perfluorooctane sulfonic acid co-treated with Cellulose] results in decreased expression of FAM193A mRNA (PMID 36331819)
- [perfluorooctane sulfonic acid co-treated with Cellulose] results in decreased expression of FAM208A mRNA (PMID 36331819)
- [perfluorooctane sulfonic acid co-treated with Cellulose] results in decreased expression of FAM20A mRNA (PMID 36331819)
- [perfluorooctane sulfonic acid co-treated with Cellulose] results in decreased expression of FAM20B mRNA (PMID 36331819)
- [perfluorooctane sulfonic acid co-treated with Cellulose] results in decreased expression of FAM20C mRNA (PMID 36331819)
- [perfluorooctane sulfonic acid co-treated with Cellulose] results in increased expression of FAM210A mRNA (PMID 36331819)
- [perfluorooctane sulfonic acid co-treated with Cellulose] results in decreased expression of FAM210B mRNA (PMID 36331819)
